# CDK7 (cyclin dependent kinase 7)

Organism: Homo sapiens
Source: PhosphoSitePlus regulatory sites

Modified sites with a known effect (2):
- S164 phosphorylation: GLAKSFGsPNRAYTH | domain Pkinase | function: molecular association, regulation; protein conformation; phosphorylation; enzymatic activity, altered; enzymatic activity, induced | process: cell cycle regulation; cell growth, induced; cytoskeletal reorganization; transcription, altered | protein binding: MAT1A (induced) | PMID 32855301; 35337817; 38405971; 9832506
- T170 phosphorylation: GSPNRAYtHQVVTRW | domain Pkinase | function: protein conformation; enzymatic activity, induced; enzymatic activity, altered | process: cell cycle regulation; cell growth, induced; cytoskeletal reorganization; transcription, altered | PMID 32855301; 35337817; 38405971; 9832506

Protein type: Cell cycle regulation; EC 2.7.11.22; EC 2.7.11.23; KINASE; Kinase, protein; Nuclear receptor co-regulator; Protein kinase, CMGC; Protein kinase, Ser/Thr (non-receptor)
UniProt: P50613
